One subsystem of Model Exported from COBRA Toolbox (BioModels MODEL2408040004), a genome-scale metabolic model of an unnamed organism: 5 reactions and 1 gene.

1. SULFATEt, EC 7.3.2.3
   Sulfate(Extracellular) [extracellular] + Adenosine 5'-triphosphate [cytoplasm] + H2O [cytoplasm] → Adenosine 5'-diphosphate [cytoplasm] + Orthophosphate [cytoplasm] + Sulfate [cytoplasm]

2. SULFUR1, EC 2.7.7.4
   Adenosine 5'-triphosphate + Sulfate → Pyrophosphate + Adenylyl sulfate  (cytoplasm)

3. SULFUR3, EC 1.8.99.2
   Reduced ferredoxin + Adenylyl sulfate → 2 Hydron + Oxidized ferredoxin + Adenosine 5'-monophosphate + Sulfite  (cytoplasm)

4. SULFUR2, EC 1.8.1.2
   3 Hydron + 3 NADPH + Sulfite → 3 H2O + 3 NADP+ + Hydrogen sulfide  (cytoplasm)

5. SULFUR13, EC 3.1.3.7
   H2O + 3'-Phosphoadenylyl sulfate → Orthophosphate + Adenylyl sulfate  (cytoplasm)
   Genes: COBRAProtein378

Subsystem: Sulfur metabolism